Pathway figure: Gene Polymorphisms in the CCL5/CCR5 Pathway as a Genetic Biomarker for Outcome and Hand–Foot Skin Reaction in Metastatic Colorectal Cancer Patients Treated With Regorafenib
Paper: Gene Polymorphisms in the CCL5/CCR5 Pathway as a Genetic Biomarker for Outcome and Hand–Foot Skin Reaction in Metastatic Colorectal Cancer Patients Treated With Regorafenib. Mitsukuni Suenaga, et al. Clin Colorectal Cancer. ;17(2):e395-e414. PMC7493703, F1
Possible Homo sapiens genes, matched automatically to the figure's text: KLF13, CCL3, CCR5, VEGFA

Caption: Abbreviations: EPC = endothelial progenitor cell; HFSR = hand–foot skin reaction; HRE = hypoxia-response element; MIP-1 = macrophage inflammatory protein 1; RANTES = regulated on activation, normal T-cell expressed and secreted; VEGF-A = vascular endothelial growth factor A.
